Curated chemical-gene interactions, Comparative Toxicogenomics Database
Organism: Pimephales promelas

The compound binds to protein:
- AR (PMID 15597887)

Compound: Dichlorodiphenyl Dichloroethylene (MeSH D003633)
